One subsystem of Recon 2, a genome-scale metabolic model of Homo sapiens, version 2.04: 309 reactions and 33 genes (part 2 of 2).

152. phosphatidylserine flippase
   H2O [cytosol] + ATP [cytosol] + phosphatidylserine [cytosol] -> ADP [cytosol] + H+ [cytosol] + phosphate [cytosol] + phosphatidylserine [mitochondrion]
   Genes: (ATP8A1) or (ATP10A)
   Evidence: PMID 10198212, 10856717, 11353404
   Note: See PMID: 10856717 - flippase activity no detailed data on which compartment ATP hydrolysis occurs, so for the time being assumed to be cytosolic NJ

153. Pyridoxamine 5'-phosphate transport via diffusion, mitochondrial
   Pyridoxamine 5'-phosphate [cytosol] <-> Pyridoxamine 5'-phosphate [mitochondrion]
   Evidence: PMID 6263901, 7174673

154. Pyridoxal 5'-phosphate transport via diffusion, mitochondrial
   Pyridoxal 5'-phosphate [cytosol] <-> Pyridoxal 5'-phosphate [mitochondrion]
   Evidence: PMID 6263901, 7174673

155. Sarcosine transport (mitochondrial)
   Sarcosine [cytosol] -> Sarcosine [mitochondrion]

156. Thiocyanate transport via diffusion (mitochondrial)
   thiocyanate [mitochondrion] -> thiocyanate [cytosol]
   Evidence: PMID 6351723
   Note: thiocyanate is found excreted in urine (PMID: 6351723)  MM

157. 5,6,7,8-Tetrahydrofolate transport, diffusion, mitochondrial
   5,6,7,8-Tetrahydrofolate [cytosol] <-> 5,6,7,8-Tetrahydrofolate [mitochondrion]
   Evidence: PMID 11375437

158. Thiamine monophosphate transport, mitochondrial
   H2O [mitochondrion] + Thiamin monophosphate [cytosol] <-> H2O [cytosol] + Thiamin monophosphate [mitochondrion]
   Evidence: PMID 12014993, 9755848

159. Thiamine diphosphate transport in via anion antiport, mitochondria
   2 H2O [mitochondrion] + Thiamine diphosphate [cytosol] -> 2 H2O [cytosol] + Thiamine diphosphate [mitochondrion]
   Evidence: PMID 12014993

160. Thiamine transport in via proton symport, mitochondrial
   H+ [cytosol] + Thiamin [cytosol] -> H+ [mitochondrion] + Thiamin [mitochondrion]
   Evidence: PMID 12014993

161. thymd transport
   Thymidine [cytosol] <-> Thymidine [mitochondrion]
   Genes: SLC29A1
   Evidence: PMID 10722669, 12838422, 14607828

162. uridine facilated transport in mitochondria
   Uridine [cytosol] <-> Uridine [mitochondrion]
   Genes: SLC29A1
   Evidence: PMID 10722669, 12838422, 14607828

163. Valine reversible mitochondrial transport
   L-valine [cytosol] <-> L-valine [mitochondrion]
   Evidence: PMID 11004451

164. Vitamin D2 transport from mitochondria
   vitamin D2 [mitochondrion] <-> vitamin D2 [cytosol]
   Note: I am not sure how vitamin D3 is transported in cytosol based on Vitamins, G.F.M. Ball,2004, Blackwell publishing, 1st ed (book) pg.193 IT

165. 27 hydroxy cholesterol transport
   26-hydroxycholesterol [endoplasmic reticulum] <-> 26-hydroxycholesterol [mitochondrion]
   Note: unknown mechanism NJ

166. lipid, flip-flop intracellular transport
   5beta-cholestane-3alpha,7alpha-diol [cytosol] <-> 5beta-cholestane-3alpha,7alpha-diol [mitochondrion]
   Evidence: PMID 12840657
   Note: cholesterol precursor, transport by "diffusion" -> actually beleived to be flip-flop mechanism (PMID: 12840657). NJ

167. lipid, flip-flop intracellular transport
   5beta-cholestane-3alpha,7alpha,12alpha-triol [cytosol] <-> 5beta-cholestane-3alpha,7alpha,12alpha-triol [mitochondrion]
   Evidence: PMID 12840657
   Note: cholesterol precursor, transport by "diffusion" -> actually beleived to be flip-flop mechanism (PMID: 12840657). NJ

168. Mitochondrial Carrier (MC) TCDB:2.A.29.21.1
   GTP [cytosol] + GDP [mitochondrion] <-> GDP [cytosol] + GTP [mitochondrion]
   Genes: SLC25A6
   Evidence: PMID 11078702

169. Free diffusion
   Ammonium [cytosol] <-> Ammonium [mitochondrion]
   Evidence: PMID 3888072

170. Active transport
   Putrescine [mitochondrion] <-> Putrescine [cytosol]
   Evidence: PMID 1526979

171. Postulated transport reaction
   Thymine [cytosol] -> Thymine [mitochondrion]
   Evidence: PMID 12006583, 1260500, 12838422, 14747464, 16595656, 168203, 17187757, 17279066, 3728675, 6778226, 7419607, 7479738, 8438778

172. Postulated transport reaction
   3-Phospho-D-glycerate [mitochondrion] -> 3-Phospho-D-glycerate [cytosol]
   Evidence: PMID 4358819

173. Free diffusion
   Bicarbonate [cytosol] <-> Bicarbonate [mitochondrion]
   Evidence: PMID 911815

174. Facilitated diffusion
   dGMP [mitochondrion] -> dGMP [cytosol]
   Evidence: PMID 14770309, 14770310

175. Facilitated diffusion
   Folate [cytosol] -> Folate [mitochondrion]
   Evidence: PMID 14739191, 14977409, 14998787, 16109384, 16171773, 16750224

176. Facilitated diffusion
   pantetheine [mitochondrion] <-> pantetheine [cytosol]
   Evidence: PMID 15975683

177. Facilitated diffusion
   5,6-dihydrothymine [mitochondrion] -> 5,6-dihydrothymine [cytosol]
   Evidence: PMID 1260500

178. Postulated transport reaction
   5beta-cholestane-3alpha,7alpha,26-triol [mitochondrion] <-> 5beta-cholestane-3alpha,7alpha,26-triol [cytosol]
   Evidence: PMID 10884298, 6469982

179. Postulated transport reaction
   3alpha,7alpha-Dihydroxy-5beta-cholest-24-enoyl-CoA [mitochondrion] <-> 3alpha,7alpha-Dihydroxy-5beta-cholest-24-enoyl-CoA [cytosol]
   Evidence: PMID 10884298, 6469982

180. Vesicular transport
   L-tyrosine [cytosol] -> L-tyrosine [mitochondrion]
   Evidence: PMID 10049700, 10574970, 11389679, 11557028, 11564694, 12824232, 12930836, 14574404, 16288981, 911815

181. Facilitated diffusion
   dTMP [cytosol] <-> dTMP [mitochondrion]
   Evidence: PMID 17124168

182. Biosynthesis of steroids Enzyme catalyzed
   2 H2O + 4alpha-Methylzymosterol -> CO2 + zymosterol  (endoplasmic reticulum)
   Evidence: PMID 11108725 Closed in the default model.

183. Postulated transport reaction, EC 6.2.1.3
   Propanoyl-CoA [cytosol] <-> Propanoyl-CoA [mitochondrion]
   Evidence: PMID 8584017

184. Transport reaction
   L-alanine [cytosol] -> L-alanine [mitochondrion]
   Evidence: PMID 12930836, 16288981, 911815

185. Transport reaction
   L-serine [cytosol] -> L-serine [mitochondrion]
   Evidence: PMID 12930836, 16288981, 911815

186. Transport reaction
   L-methionine [cytosol] -> L-methionine [mitochondrion]
   Evidence: PMID 12930836, 16288981, 911815

187. Transport reaction
   L-cysteine [cytosol] -> L-cysteine [mitochondrion]
   Evidence: PMID 12930836, 16288981, 911815

188. Transport reaction
   L-threonine [cytosol] -> L-threonine [mitochondrion]
   Evidence: PMID 12930836, 16288981, 911815

189. Active transport
   Reduced thioredoxin [cytosol] -> Reduced thioredoxin [mitochondrion]
   Evidence: PMID 12930836, 16288981, 911815

190. Postulated transport reaction, EC 2.3.1.86
   Octadecenoyl-CoA (n-C18:1CoA) [cytosol] <-> Octadecenoyl-CoA (n-C18:1CoA) [mitochondrion]

191. Postulated transport reaction, EC 2.3.1.86
   palmitoleyl-CoA(4-) [cytosol] <-> palmitoleyl-CoA(4-) [mitochondrion]

192. Postulated transport reaction
   L-2-aminoadipate(1-) [mitochondrion] + L-allysine [cytosol] <-> L-2-aminoadipate(1-) [cytosol] + L-allysine [mitochondrion]
   Evidence: PMID 10049700, 10574970, 11389679, 11557028, 11564694, 12824232, 12930836, 14574404, 16288981, 911815

193. transport of bytyrylcarnitine into mitochondrial matrix
   butyryl carnitine [cytosol] <-> butyryl carnitine [mitochondrion]
   Genes: SLC25A20

194. transport of 3aib_D into mitochondria
   D-3-Amino-isobutanoate [cytosol] <-> D-3-Amino-isobutanoate [mitochondrion]

195. transport of dATP into mitochondria
   dATP [cytosol] -> dATP [mitochondrion]
   Evidence: PMID 16816105, 17403938

196. transport of dCTP into mitochondria
   dCTP [cytosol] -> dCTP [mitochondrion]
   Evidence: PMID 16816105, 17403938

197. transport of dGTP into mitochondria
   dGTP [cytosol] -> dGTP [mitochondrion]
   Evidence: PMID 16816105, 17403938

198. transport of DHAP into cytosol
   Dihydroxyacetone phosphate [mitochondrion] -> Dihydroxyacetone phosphate [cytosol]

199. transport of dTTP into mitochondria
   dTTP [cytosol] -> dTTP [mitochondrion]
   Evidence: PMID 16816105, 17403938

200. Transport of fad into mitochondria
   FAD [cytosol] <-> FAD [mitochondrion]

201. glutamate semi-aldehyde transport, mitochondrial
   L-Glutamate 5-semialdehyde [mitochondrion] <-> L-Glutamate 5-semialdehyde [cytosol]
   Note: added during gap filling. No evidence found for such a reaction.

202. transport of NAD into mitochondria
   NAD+ [cytosol] <-> NAD+ [mitochondrion]

203. diphopshate transporter, mitochondrial
   Diphosphate [cytosol] <-> Diphosphate [mitochondrion]
   Note: added during gap-filling.

204. transport of ubiquinol into cytosol
   Ubiquinol-10 [mitochondrion] <-> Ubiquinol-10 [cytosol]

205. transport of ubiquinone into mitochondria
   ubiquinone-10 [cytosol] <-> ubiquinone-10 [mitochondrion]

206. 25-hydroxyvitamin D2 transport in mitochondria
   25-Hydroxyvitamin D2 [cytosol] -> 25-Hydroxyvitamin D2 [mitochondrion]

207. 25-hydroxyvitamin D2 transport from mitochondria
   25-Hydroxyvitamin D2 [mitochondrion] -> 25-Hydroxyvitamin D2 [cytosol]
   Note: is found in blood --> subsequently has to be transported but how? based on Vitamins, G.F.M. Ball,2004, Blackwell publishing, 1st ed (book) pg.193 IT

208. 25-hydroxyvitamin D3 transport in mitochondria
   calcidiol [cytosol] -> calcidiol [mitochondrion]

209. 25-hydroxyvitamin D3 transport from mitochondria
   calcidiol [mitochondrion] -> calcidiol [cytosol]
   Note: is found in blood --> subsequently has to be transported but how? based on Vitamins, G.F.M. Ball,2004, Blackwell publishing, 1st ed (book) pg.193 IT

210. arginine mitochondrial transport via ornithine carrier
   H+ [mitochondrion] + L-argininium(1+) [cytosol] <-> H+ [cytosol] + L-argininium(1+) [mitochondrion]
   Genes: (SLC25A2) or (SLC25A15)
   Evidence: PMID 14598172

211. Mitochondrial Carrier (MC) TCDB:2.A.29.19.1
   H+ [cytosol] + L-lysinium(1+) [cytosol] + L-argininium(1+) [mitochondrion] -> H+ [mitochondrion] + L-lysinium(1+) [mitochondrion] + L-argininium(1+) [cytosol]
   Genes: SLC25A2
   Evidence: PMID 14598172

212. Mitochondrial Carrier (MC) TCDB:2.A.29.19.1
   H+ [cytosol] + L-lysinium(1+) [mitochondrion] + L-argininium(1+) [cytosol] -> H+ [mitochondrion] + L-lysinium(1+) [cytosol] + L-argininium(1+) [mitochondrion]
   Genes: SLC25A2
   Evidence: PMID 14598172

213. Mitochondrial Carrier (MC) TCDB:2.A.29.19.1
   H+ [cytosol] + Ornithine [cytosol] + L-argininium(1+) [mitochondrion] -> H+ [mitochondrion] + L-argininium(1+) [cytosol] + Ornithine [mitochondrion]
   Genes: SLC25A2
   Evidence: PMID 14598172

214. Mitochondrial Carrier (MC) TCDB:2.A.29.19.1
   H+ [cytosol] + L-argininium(1+) [cytosol] + Ornithine [mitochondrion] -> H+ [mitochondrion] + Ornithine [cytosol] + L-argininium(1+) [mitochondrion]
   Genes: SLC25A2
   Evidence: PMID 14598172

215. Mitochondrial Carrier (MC) TCDB:2.A.29.19.1
   H+ [cytosol] + L-argininium(1+) [mitochondrion] + L-histidine [cytosol] -> H+ [mitochondrion] + L-argininium(1+) [cytosol] + L-histidine [mitochondrion]
   Genes: SLC25A2
   Evidence: PMID 14598172

216. Mitochondrial Carrier (MC) TCDB:2.A.29.19.1
   H+ [cytosol] + L-argininium(1+) [cytosol] + L-histidine [mitochondrion] -> H+ [mitochondrion] + L-argininium(1+) [mitochondrion] + L-histidine [cytosol]
   Genes: SLC25A2
   Evidence: PMID 14598172

217. Mitochondrial Carrier (MC) TCDB:2.A.29.19.1
   H+ [cytosol] + L-argininium(1+) [mitochondrion] + L-citrulline [cytosol] -> H+ [mitochondrion] + L-argininium(1+) [cytosol] + L-citrulline [mitochondrion]
   Genes: SLC25A2
   Evidence: PMID 14598172

218. Mitochondrial Carrier (MC) TCDB:2.A.29.19.1
   H+ [cytosol] + L-argininium(1+) [cytosol] + L-citrulline [mitochondrion] -> H+ [mitochondrion] + L-argininium(1+) [mitochondrion] + L-citrulline [cytosol]
   Genes: SLC25A2
   Evidence: PMID 14598172

219. citrulline mitochondrial transport via proton antiport
   L-citrulline [mitochondrion] <-> L-citrulline [cytosol]
   Genes: (SLC25A2) or (SLC25A15)
   Evidence: PMID 14598172

220. ornithine mitochondrial transport exchange with citruline
   H+ [cytosol] + Ornithine [mitochondrion] + L-citrulline [cytosol] <-> H+ [mitochondrion] + Ornithine [cytosol] + L-citrulline [mitochondrion]
   Genes: (SLC25A15) or (SLC25A2)
   Evidence: PMID 14598172
   Note: TDV (ornithine carrier)

221. Mitochondrial Carrier (MC) TCDB:2.A.29.19.1
   H+ [cytosol] + L-lysinium(1+) [cytosol] + L-citrulline [mitochondrion] -> H+ [mitochondrion] + L-lysinium(1+) [mitochondrion] + L-citrulline [cytosol]
   Genes: SLC25A2
   Evidence: PMID 14598172

222. Mitochondrial Carrier (MC) TCDB:2.A.29.19.1
   Ornithine [mitochondrion] + L-citrulline [cytosol] -> Ornithine [cytosol] + L-citrulline [mitochondrion]
   Genes: SLC25A2
   Evidence: PMID 14770309, 14770310 Closed in the default model.

223. Mitochondrial Carrier (MC) TCDB:2.A.29.19.1
   H+ [cytosol] + Ornithine [cytosol] + L-citrulline [mitochondrion] -> H+ [mitochondrion] + Ornithine [mitochondrion] + L-citrulline [cytosol]
   Genes: SLC25A2
   Evidence: PMID 14598172

224. Mitochondrial Carrier (MC) TCDB:2.A.29.19.1
   H+ [cytosol] + L-lysinium(1+) [mitochondrion] + L-citrulline [cytosol] -> H+ [mitochondrion] + L-lysinium(1+) [cytosol] + L-citrulline [mitochondrion]
   Genes: SLC25A2
   Evidence: PMID 14598172

225. Mitochondrial Carrier (MC) TCDB:2.A.29.19.1
   H+ [cytosol] + L-citrulline [mitochondrion] + L-histidine [cytosol] -> H+ [mitochondrion] + L-citrulline [cytosol] + L-histidine [mitochondrion]
   Genes: SLC25A2
   Evidence: PMID 14598172

226. Mitochondrial Carrier (MC) TCDB:2.A.29.19.1
   H+ [cytosol] + L-citrulline [cytosol] + L-histidine [mitochondrion] -> H+ [mitochondrion] + L-citrulline [mitochondrion] + L-histidine [cytosol]
   Genes: SLC25A2
   Evidence: PMID 14598172

227. Mitochondrial Carrier (MC) TCDB:2.A.29.19.1, EC 4.2.1.1
   H+ [cytosol] + L-histidine [cytosol] -> H+ [mitochondrion] + L-histidine [mitochondrion]
   Genes: SLC25A2
   Evidence: PMID 10938543, 11493685, 12713833, 12747791, 14640555, 17259996, 17504134, 17826101, 7011879, 7672338

228. Mitochondrial Carrier (MC) TCDB:2.A.29.19.1
   H+ [cytosol] + L-lysinium(1+) [cytosol] + L-histidine [mitochondrion] -> H+ [mitochondrion] + L-lysinium(1+) [mitochondrion] + L-histidine [cytosol]
   Genes: SLC25A2
   Evidence: PMID 14598172

229. Mitochondrial Carrier (MC) TCDB:2.A.29.19.1
   H+ [cytosol] + L-lysinium(1+) [mitochondrion] + L-histidine [cytosol] -> H+ [mitochondrion] + L-lysinium(1+) [cytosol] + L-histidine [mitochondrion]
   Genes: SLC25A2
   Evidence: PMID 14598172

230. Mitochondrial Carrier (MC) TCDB:2.A.29.19.1
   H+ [cytosol] + Ornithine [cytosol] + L-histidine [mitochondrion] -> H+ [mitochondrion] + Ornithine [mitochondrion] + L-histidine [cytosol]
   Genes: SLC25A2
   Evidence: PMID 14598172

231. Mitochondrial Carrier (MC) TCDB:2.A.29.19.1
   H+ [cytosol] + Ornithine [mitochondrion] + L-histidine [cytosol] -> H+ [mitochondrion] + Ornithine [cytosol] + L-histidine [mitochondrion]
   Genes: SLC25A2
   Evidence: PMID 14598172

232. Mitochondrial Carrier (MC) TCDB:2.A.29.19.1
   H+ [cytosol] + L-histidine [mitochondrion] -> H+ [mitochondrion] + L-histidine [cytosol]
   Genes: SLC25A2
   Evidence: PMID 14598172, 8132483

233. ornithine mitochondrial transport via proton antiport
   H+ [cytosol] + Ornithine [mitochondrion] <-> H+ [mitochondrion] + Ornithine [cytosol]
   Genes: (SLC25A2) or (SLC25A15)
   Evidence: PMID 14598172

234. Mitochondrial Carrier (MC) TCDB:2.A.29.19.1
   H+ [cytosol] + Ornithine [cytosol] + L-lysinium(1+) [mitochondrion] -> H+ [mitochondrion] + L-lysinium(1+) [cytosol] + Ornithine [mitochondrion]
   Genes: SLC25A2
   Evidence: PMID 14598172

235. Lysine mitochondrial transport via ornithine carrier
   H+ [mitochondrion] + L-lysinium(1+) [cytosol] <-> H+ [cytosol] + L-lysinium(1+) [mitochondrion]
   Genes: (SLC25A2) or (SLC25A15)
   Evidence: PMID 14598172

236. Mitochondrial Carrier (MC) TCDB:2.A.29.19.1
   H+ [cytosol] + L-lysinium(1+) [cytosol] + Ornithine [mitochondrion] -> H+ [mitochondrion] + Ornithine [cytosol] + L-lysinium(1+) [mitochondrion]
   Genes: SLC25A2
   Evidence: PMID 14598172

237. L-carnitine transport out of mitochondria via diffusion
   L-Carnitine [mitochondrion] -> L-Carnitine [cytosol]
   Genes: SLC25A20
   Evidence: PMID 14598172

238. Facilitated diffusion
   L-Carnitine [cytosol] + palmitoleoyl-Carnitine [mitochondrion] -> L-Carnitine [mitochondrion] + palmitoleoyl-Carnitine [cytosol]
   Evidence: PMID 14598172, 1735445, 18406340, 1988962, 2351134, 2355017, 6361812, 7892212, 8132483 Closed in the default model.

239. Mitochondrial Carrier (MC) TCDB:2.A.29.8.3
   O-acetylcarnitine [cytosol] + L-Carnitine [mitochondrion] -> O-acetylcarnitine [mitochondrion] + L-Carnitine [cytosol]
   Genes: SLC25A20
   Evidence: PMID 14598172, 1735445, 18406340, 1988962, 2351134, 2355017, 6361812, 7892212, 8132483

240. Facilitated diffusion
   L-Carnitine [cytosol] + Malonyl-Carnitin [mitochondrion] -> L-Carnitine [mitochondrion] + Malonyl-Carnitin [cytosol]
   Evidence: PMID 14598172, 1735445, 18406340, 1988962, 2351134, 2355017, 6361812, 7892212, 8132483 Closed in the default model.

241. Mitochondrial Carrier (MC) TCDB:2.A.29.8.3
   L-Carnitine [mitochondrion] + L-Octanoylcarnitine [cytosol] -> L-Carnitine [cytosol] + L-Octanoylcarnitine [mitochondrion]
   Genes: SLC25A20
   Evidence: PMID 14598172, 1735445, 18406340, 1988962, 2351134, 2355017, 6361812, 7892212, 8132483

242. Facilitated diffusion
   L-Carnitine [cytosol] + C20:4 carnitine [peroxisome] -> C20:4 carnitine [cytosol] + L-Carnitine [peroxisome]
   Evidence: PMID 14598172, 1735445, 18406340, 1988962, 2351134, 2355017, 6361812, 7892212, 8132483

243. Mitochondrial Carrier (MC) TCDB:2.A.29.8.3
   L-Carnitine [mitochondrion] + L-palmitoylcarnitine [cytosol] -> L-Carnitine [cytosol] + L-palmitoylcarnitine [mitochondrion]
   Genes: SLC25A20
   Evidence: PMID 14598172, 1735445, 18406340, 1988962, 2351134, 2355017, 6361812, 7892212, 8132483

244. Mitochondrial Carrier (MC) TCDB:2.A.29.8.3
   L-Carnitine [mitochondrion] + L-Oleoylcarnitine [cytosol] -> L-Carnitine [cytosol] + L-Oleoylcarnitine [mitochondrion]
   Genes: SLC25A20
   Evidence: PMID 14598172, 1735445, 18406340, 1988962, 2351134, 2355017, 6361812, 7892212, 8132483 Closed in the default model.

245. Mitochondrial Carrier (MC) TCDB:2.A.29.8.3
   L-Carnitine [mitochondrion] + O-Propanoylcarnitine [cytosol] -> L-Carnitine [cytosol] + O-Propanoylcarnitine [mitochondrion]
   Genes: SLC25A20
   Evidence: PMID 14598172, 1735445, 18406340, 1988962, 2351134, 2355017, 6361812, 7892212, 8132483

246. Mitochondrial Carrier (MC) TCDB:2.A.29.8.3
   L-Carnitine [mitochondrion] + O-Butanoylcarnitine [cytosol] -> L-Carnitine [cytosol] + O-Butanoylcarnitine [mitochondrion]
   Genes: SLC25A20
   Evidence: PMID 14598172, 1735445, 18406340, 1988962, 2351134, 2355017, 6361812, 7892212, 8132483 Closed in the default model.

247. dADP transport via dCDP antiport
   dADP [cytosol] + dCDP [mitochondrion] -> dCDP [cytosol] + dADP [mitochondrion]
   Genes: SLC25A19
   Evidence: PMID 11226231

248. dUDP transport via dADP antiport
   dADP [mitochondrion] + dUDP [cytosol] -> dADP [cytosol] + dUDP [mitochondrion]
   Genes: SLC25A19
   Evidence: PMID 11226231

249. dADP transport via dGDP antiport
   dADP [cytosol] + dGDP [mitochondrion] -> dGDP [cytosol] + dADP [mitochondrion]
   Genes: SLC25A19
   Evidence: PMID 11226231

250. dTDP transport via dADP antiport
   dADP [mitochondrion] + dTDP [cytosol] -> dADP [cytosol] + dTDP [mitochondrion]
   Genes: SLC25A19
   Evidence: PMID 11226231

251. dADP transport via ADP antiport
   ADP [mitochondrion] + dADP [cytosol] -> ADP [cytosol] + dADP [mitochondrion]
   Genes: SLC25A19
   Evidence: PMID 11226231

252. dCDP transport via dADP antiport
   dCDP [cytosol] + dADP [mitochondrion] -> dADP [cytosol] + dCDP [mitochondrion]
   Genes: SLC25A19
   Evidence: PMID 11226231

253. dADP transport via ATP antiport
   ATP [mitochondrion] + dADP [cytosol] -> ATP [cytosol] + dADP [mitochondrion]
   Genes: SLC25A19
   Evidence: PMID 11226231

254. dGDP transport via dADP antiport
   dGDP [cytosol] + dADP [mitochondrion] -> dADP [cytosol] + dGDP [mitochondrion]
   Genes: SLC25A19
   Evidence: PMID 11226231

255. dADP transport via dUDP antiport
   dADP [cytosol] + dUDP [mitochondrion] -> dADP [mitochondrion] + dUDP [cytosol]
   Genes: SLC25A19
   Evidence: PMID 11226231

256. dUTP transport via dADP antiport
   dADP [mitochondrion] + dUTP [cytosol] -> dADP [cytosol] + dUTP [mitochondrion]
   Genes: SLC25A19
   Evidence: PMID 11226231

257. dADP transport via dTDP antiport
   dADP [cytosol] + dTDP [mitochondrion] -> dADP [mitochondrion] + dTDP [cytosol]
   Genes: SLC25A19
   Evidence: PMID 11226231

258. dTTP transport via dADP antiport
   dADP [mitochondrion] + dTTP [cytosol] -> dADP [cytosol] + dTTP [mitochondrion]
   Genes: SLC25A19
   Evidence: PMID 11226231

259. dCTP transport via dADP antiport
   dCTP [cytosol] + dADP [mitochondrion] -> dADP [cytosol] + dCTP [mitochondrion]
   Genes: SLC25A19
   Evidence: PMID 11226231

260. dGTP transport via dADP antiport
   dGTP [cytosol] + dADP [mitochondrion] -> dADP [cytosol] + dGTP [mitochondrion]
   Genes: SLC25A19
   Evidence: PMID 11226231

261. dATP transport via dADP antiport
   dATP [cytosol] + dADP [mitochondrion] -> dADP [cytosol] + dATP [mitochondrion]
   Genes: SLC25A19
   Evidence: PMID 11226231

262. dTDP transport via ATP antiport
   ATP [mitochondrion] + dTDP [cytosol] -> ATP [cytosol] + dTDP [mitochondrion]
   Genes: SLC25A19
   Evidence: PMID 11226231

263. dUDP transport via dTDP antiport
   dTDP [mitochondrion] + dUDP [cytosol] -> dTDP [cytosol] + dUDP [mitochondrion]
   Genes: SLC25A19
   Evidence: PMID 11226231

264. dTDP transport via ADP antiport
   ADP [mitochondrion] + dTDP [cytosol] -> ADP [cytosol] + dTDP [mitochondrion]
   Genes: SLC25A19
   Evidence: PMID 11226231

265. dCDP transport via dTDP antiport
   dCDP [cytosol] + dTDP [mitochondrion] -> dCDP [mitochondrion] + dTDP [cytosol]
   Genes: SLC25A19
   Evidence: PMID 11226231

266. dUDP transport via dCDP antiport
   dCDP [mitochondrion] + dUDP [cytosol] -> dCDP [cytosol] + dUDP [mitochondrion]
   Genes: SLC25A19
   Evidence: PMID 11226231

267. dCDP transport via dUDP antiport
   dCDP [cytosol] + dUDP [mitochondrion] -> dCDP [mitochondrion] + dUDP [cytosol]
   Genes: SLC25A19
   Evidence: PMID 11226231

268. dTDP transport via dCDP antiport
   dCDP [mitochondrion] + dTDP [cytosol] -> dCDP [cytosol] + dTDP [mitochondrion]
   Genes: SLC25A19
   Evidence: PMID 11226231

269. dCDP transport via dGDP antiport
   dCDP [cytosol] + dGDP [mitochondrion] -> dGDP [cytosol] + dCDP [mitochondrion]
   Genes: SLC25A19
   Evidence: PMID 11226231

270. dGDP transport via dCDP antiport
   dGDP [cytosol] + dCDP [mitochondrion] -> dCDP [cytosol] + dGDP [mitochondrion]
   Genes: SLC25A19
   Evidence: PMID 11226231

271. dCDP transport via ADP antiport
   ADP [mitochondrion] + dCDP [cytosol] -> ADP [cytosol] + dCDP [mitochondrion]
   Genes: SLC25A19
   Evidence: PMID 11226231

272. dATP transport via dCDP antiport
   dATP [cytosol] + dCDP [mitochondrion] -> dCDP [cytosol] + dATP [mitochondrion]
   Genes: SLC25A19
   Evidence: PMID 11226231

273. dCDP transport via ATP antiport
   ATP [mitochondrion] + dCDP [cytosol] -> ATP [cytosol] + dCDP [mitochondrion]
   Genes: SLC25A19
   Evidence: PMID 11226231

274. dUTP transport via dCDP antiport
   dCDP [mitochondrion] + dUTP [cytosol] -> dCDP [cytosol] + dUTP [mitochondrion]
   Genes: SLC25A19
   Evidence: PMID 11226231

275. dTTP transport via dCDP antiport
   dCDP [mitochondrion] + dTTP [cytosol] -> dCDP [cytosol] + dTTP [mitochondrion]
   Genes: SLC25A19
   Evidence: PMID 11226231

276. dCTP transport via dCDP antiport
   dCTP [cytosol] + dCDP [mitochondrion] -> dCDP [cytosol] + dCTP [mitochondrion]
   Genes: SLC25A19
   Evidence: PMID 11226231

277. dGTP transport via dCDP antiport
   dGTP [cytosol] + dCDP [mitochondrion] -> dCDP [cytosol] + dGTP [mitochondrion]
   Genes: SLC25A19
   Evidence: PMID 11226231

278. dUDP transport via dGDP antiport
   dGDP [mitochondrion] + dUDP [cytosol] -> dGDP [cytosol] + dUDP [mitochondrion]
   Genes: SLC25A19
   Evidence: PMID 11226231

279. dGDP transport via ATP antiport
   ATP [mitochondrion] + dGDP [cytosol] -> ATP [cytosol] + dGDP [mitochondrion]
   Genes: SLC25A19
   Evidence: PMID 11226231

280. dTDP transport via dGTP antiport
   dGDP [mitochondrion] + dTDP [cytosol] -> dGDP [cytosol] + dTDP [mitochondrion]
   Genes: SLC25A19
   Evidence: PMID 11226231

281. dGDP transport via dUDP antiport
   dGDP [cytosol] + dUDP [mitochondrion] -> dGDP [mitochondrion] + dUDP [cytosol]
   Genes: SLC25A19
   Evidence: PMID 11226231

282. dUTP transport via dGDP antiport
   dGDP [mitochondrion] + dUTP [cytosol] -> dGDP [cytosol] + dUTP [mitochondrion]
   Genes: SLC25A19
   Evidence: PMID 11226231

283. dGDP transport via dTDP antiport
   dGDP [cytosol] + dTDP [mitochondrion] -> dGDP [mitochondrion] + dTDP [cytosol]
   Genes: SLC25A19
   Evidence: PMID 11226231

284. dTTP transport via dGDP antiport
   dGDP [mitochondrion] + dTTP [cytosol] -> dGDP [cytosol] + dTTP [mitochondrion]
   Genes: SLC25A19
   Evidence: PMID 11226231

285. Mitochondrial Carrier (MC) TCDB:2.A.29.16.1
   ADP [mitochondrion] + dGDP [cytosol] -> ADP [cytosol] + dGDP [mitochondrion]
   Genes: SLC25A19
   Evidence: PMID 14598172

286. dCTP transport via dGDP antiport
   dCTP [cytosol] + dGDP [mitochondrion] -> dGDP [cytosol] + dCTP [mitochondrion]
   Genes: SLC25A19
   Evidence: PMID 11226231

287. dGTP transport via dGDP antiport
   dGTP [cytosol] + dGDP [mitochondrion] -> dGDP [cytosol] + dGTP [mitochondrion]
   Genes: SLC25A19
   Evidence: PMID 11226231

288. dATP transport via dGDP antiport
   dATP [cytosol] + dGDP [mitochondrion] -> dGDP [cytosol] + dATP [mitochondrion]
   Genes: SLC25A19
   Evidence: PMID 11226231

289. dTDP transport via dUDP antiport
   dTDP [cytosol] + dUDP [mitochondrion] -> dTDP [mitochondrion] + dUDP [cytosol]
   Genes: SLC25A19
   Evidence: PMID 11226231

290. dUTP transport via dTDP antiport
   dTDP [mitochondrion] + dUTP [cytosol] -> dTDP [cytosol] + dUTP [mitochondrion]
   Genes: SLC25A19
   Evidence: PMID 11226231

291. dTTP transport via dTDP antiport
   dTDP [mitochondrion] + dTTP [cytosol] -> dTTP [mitochondrion] + dTDP [cytosol]
   Genes: SLC25A19
   Evidence: PMID 11226231

292. dATP transport via dTDP antiport
   dATP [cytosol] + dTDP [mitochondrion] -> dATP [mitochondrion] + dTDP [cytosol]
   Genes: SLC25A19
   Evidence: PMID 11226231

293. dGTP transport via dTDP antiport
   dGTP [cytosol] + dTDP [mitochondrion] -> dGTP [mitochondrion] + dTDP [cytosol]
   Genes: SLC25A19
   Evidence: PMID 11226231

294. dUDP transport via ADP antiport
   ADP [mitochondrion] + dUDP [cytosol] -> ADP [cytosol] + dUDP [mitochondrion]
   Genes: SLC25A19
   Evidence: PMID 11226231

295. dUTP transport via dUDP antiport
   dUDP [mitochondrion] + dUTP [cytosol] -> dUDP [cytosol] + dUTP [mitochondrion]
   Genes: SLC25A19
   Evidence: PMID 11226231

296. dUDP transport via ATP antiport
   ATP [mitochondrion] + dUDP [cytosol] -> ATP [cytosol] + dUDP [mitochondrion]
   Genes: SLC25A19
   Evidence: PMID 11226231

297. dTTP transport via dUDP antiport
   dUDP [mitochondrion] + dTTP [cytosol] -> dTTP [mitochondrion] + dUDP [cytosol]
   Genes: SLC25A19
   Evidence: PMID 11226231

298. dATP transport via dUDP antiport
   dATP [cytosol] + dUDP [mitochondrion] -> dATP [mitochondrion] + dUDP [cytosol]
   Genes: SLC25A19
   Evidence: PMID 11226231

299. dCTP transport via dUDP antiport
   dCTP [cytosol] + dUDP [mitochondrion] -> dCTP [mitochondrion] + dUDP [cytosol]
   Genes: SLC25A19
   Evidence: PMID 11226231

300. dGTP transport via dUDP antiport
   dGTP [cytosol] + dUDP [mitochondrion] -> dGTP [mitochondrion] + dUDP [cytosol]
   Genes: SLC25A19
   Evidence: PMID 11226231

301. glycerol-3-phosphate shuttle
   Glycerol 3-phosphate [cytosol] -> Glycerol 3-phosphate [mitochondrion]

302. glycerol-3-phopshate transport, cytoplasm
   Glycerol 3-phosphate [mitochondrion] <-> Glycerol 3-phosphate [cytosol]
   Note: added during gap filling. No evidence found for such a reaction.

303. Major Facilitator(MFS) TCDB:2.A.1.4.7
   phosphate [mitochondrion] + Glycerol 3-phosphate [cytosol] -> phosphate [cytosol] + Glycerol 3-phosphate [mitochondrion]
   Genes: SLC37A1
   Evidence: PMID 12811562

304. Vitamin D3 transport from mitochondria
   calciol [mitochondrion] -> calciol [cytosol]
   Note: I am not sure how vitamin D3 is transported in cytosol based on Vitamins, G.F.M. Ball,2004, Blackwell publishing, 1st ed (book) pg.193 IT

305. Vitamin D3 transport in mitochondria
   calciol [cytosol] -> calciol [mitochondrion]
   Note: I am not sure how vitamin D3 is transported from cytosol in mitochondria based on Vitamins, G.F.M. Ball,2004, Blackwell publishing, 1st ed (book) pg.193 IT

306. TCDB:2.A.1.13.5 TCDB:2.A.1.13.1
   H+ [cytosol] + 2-Oxobutanoate [cytosol] -> H+ [mitochondrion] + 2-Oxobutanoate [mitochondrion]
   Genes: SLC16A7 or SLC16A1
   Evidence: PMID 12107270, 12739169, 12829793, 17245649, 18375207, 8476015, 8557697, 9786900

307. TCDB:2.A.1.13.5 TCDB:2.A.1.13.1
   H+ [cytosol] + 2-Oxobutanoate [mitochondrion] -> H+ [mitochondrion] + 2-Oxobutanoate [cytosol]
   Genes: SLC16A7 or SLC16A1
   Evidence: PMID 17603022, 6240978, 7876265

308. Transport reaction
   H+ [cytosol] + L-phenylalanine [cytosol] -> H+ [mitochondrion] + L-phenylalanine [mitochondrion]
   Evidence: PMID 17603022, 6240978, 7876265

309. Transport reaction
   H+ [cytosol] + L-phenylalanine [mitochondrion] -> H+ [mitochondrion] + L-phenylalanine [cytosol]
   Evidence: PMID 17603022, 6240978, 7876265

Subsystem: Transport, mitochondrial